Organism: Mycobacterium marinum (strain ATCC BAA-535 / M)

Sub-pathway: L-homocysteine from S-adenosyl-L-homocysteine
Step 1 of 1: Adenosylhomocysteinase, gene ahcY (MMAR_1295), UniProt B2HEP6, EC 3.13.2.1
  S-adenosyl-L-homocysteine + H2O = L-homocysteine + adenosine [RHEA:21708]
  Cofactors: NAD(+)
  Location: Cytoplasm
  Function: May play a key role in the regulation of the intracellular concentration of adenosylhomocysteine.
  Evidence for the pathway: by sequence model

Pathway: L-homocysteine biosynthesis (amino-acid biosynthesis) in Mycobacterium marinum (strain ATCC BAA-535 / M).
